KIR2DL3: pathway-derived functional interactions
Reactome functional interaction network. Organism: Homo sapiens.

- KIR2DL3 is functionally linked, without direction, to [same complex, shared input] B2M, HLA-C.